AMP biosynthesis via salvage pathway in Xanthomonas citri pv. citri (strain 306)

Class: Purine metabolism

Sub-pathway: AMP from ADP
Step 1 of 1: Adenylate kinase, gene adk (XAC3437), UniProt Q8PH23, EC 2.7.4.3
  AMP + ATP = 2 ADP [RHEA:12973]
  Location: Cytoplasm
  Evidence for the pathway: by sequence model

Sub-pathway: AMP from adenine
Step 1 of 1: Adenine phosphoribosyltransferase, gene apt (XAC2391), UniProt Q8PJY6, EC 2.4.2.7
  AMP + diphosphate = 5-phospho-alpha-D-ribose 1-diphosphate + adenine [RHEA:16609]
  Location: Cytoplasm
  Evidence for the pathway: by sequence model
